MNXR184234: reaction in the MetaNetX namespace

Reaction: diphosphate (MNXM11) + an [RNA 3'-phosphate cyclase]-Ntau-(5'-adenylyl)-L-histidine (MNXM164527) + H(+) (MNXM1) = ATP (MNXM3) + Protein-Histidines (MNXM680853)
Mass and charge balanced.
Compounds:
- diphosphate (MNXM11; chebi:33019), HO7P2, charge -3, SMILES [H]OP(=O)([O-])OP(=O)([O-])[O-]
- an [RNA 3'-phosphate cyclase]-Ntau-(5'-adenylyl)-L-histidine (MNXM164527; metacycM:RNA-3-prime-P-cyclase-L-His-adenylate), C16H18N8O7P*2, charge -1, SMILES [*]N[C@@H](CC1=CN(P(=O)([O-])OC[C@H]2O[C@@H](N3C=NC4=C(N)N=CN=C43)[C@H](O)[C@@H]2O)C=N1)C([*])=O
- H(+) (MNXM1; mnx:PROTON), H, charge 1, SMILES [H+]
- ATP (MNXM3; chebi:30616), C10H12N5O13P3, charge -4, SMILES NC1=NC=NC2=C1N=CN2[C@@H]1O[C@H](COP(=O)([O-])OP(=O)([O-])OP(=O)([O-])[O-])[C@@H](O)[C@H]1O
- Protein-Histidines (MNXM680853; seedM:cpd27934), C6H8N3O*2, charge 1, SMILES [*][NH2+][C@@H](CC1=CNC=N1)C([*])=O

The same reaction in each source database:
- ModelSEED rxn41753: ATP + Protein-Histidines = PPi + H+ + RNA-3-prime-P-cyclase-L-His-adenylate
